Kinase: INSR (insulin receptor)
Species: Bos taurus
Database: PhosphoSitePlus kinase-substrate dataset
Notation: residue and position, then seven residues on each side, with modifiable residues in lower case

Substrates (1):
- CNGA1 (cyclic nucleotide gated channel subunit alpha 1): Y503 QVySPGDyICKKGDI in cNMP_binding (in vivo and in vitro, human kinase); Y498 LKLQPQVySPGDyIC in cNMP_binding (in vivo and in vitro, human kinase)
